EC 1.1.1.B51: 3-quinuclidinone reductase (NADPH) (BRENDA)
Reaction: (R)-3-quinuclidinol + NADP+ = 3-quinuclidinone + NADPH + H+
Class: Oxidoreductases > Acting on the CH-OH group of donors > With NAD+ or NADP+ as acceptor
Synonyms: RrQR
MetaCyc pathways: phosphopantothenate biosynthesis II

Protein:
- Nocardia sp. WY1202 [Wang 2013]
- rqr (B9ZZZ6); Rhodotorula mucilaginosa, Rhodotorula mucilaginosa JCM 3782 [Takeshita 2009, Takeshita 2014, Uzura 2009]

Natural substrates and products:
- 3-quinuclidinone + NADPH + H+ -> (R)-3-quinuclidinol + NADP+ (stereospecific reduction of 3-quinuclidinone); Nocardia sp. WY1202 [Wang 2013]

Substrates and products:
- no activity with: acetaldehyde, propionaldehyde, heptanal, glyoxal, benzaldehyde, 2-nitrobenzaldehyde, 3-nitrobenzaldehyde, 4-nitrobenzaldehyde, 2-chlorobenzaldehyde, 3-chlorobenzaldehyde, pyridine-3-aldehyde, 2,4-pentanedione, 3-methylcyclohexanone, 4-methylcyclohexanone, 4-ethylcyclohexanone, isatin, p-toluquinone, alpha-naphthoquinone, menadione, ketoisophorone, levodione, 4-piperidone hydrochloride monohydrate, 1-methyl-4-piperidone, and tropinone; Rhodotorula mucilaginosa, Rhodotorula mucilaginosa JCM 3782 [Uzura 2009]
- 3-quinuclidinone + NADPH + H+ -> (R)-3-quinuclidinol + NADP+; Rhodotorula mucilaginosa, Rhodotorula mucilaginosa JCM 3782 [Takeshita 2014, Uzura 2009]
- 3-quinuclidinone + NADPH + H+ -> (R)-3-quinuclidinol + NADP+ (stereospecific reduction of 3-quinuclidinone with over 85-95% enantiomeric excess, effects of concentration of 3-quinuclidinone hydrochloride, overview); Nocardia sp. WY1202 [Wang 2013]
- ethyl 4-chloro-3-oxobutanoate + NADPH + H+ -> ethyl (S)-4-chloro-3-hydroxybutanoate + NADP+; Rhodotorula mucilaginosa, Rhodotorula mucilaginosa JCM 3782 [Uzura 2009]
- ketopantoyl lactone + NADPH + H+ -> pantoyl lactone + NADP+ (the optical purity of pantoyl lactone is only 17.2% ee for L-isomer); Rhodotorula mucilaginosa, Rhodotorula mucilaginosa JCM 3782 [Uzura 2009]

Cofactors:
- NADPH; Nocardia sp. WY1202 [Wang 2013]
- NADPH (highly specific for NADPH as a coenzyme); Rhodotorula mucilaginosa [Uzura 2009]
- NADPH (residues R60 and S61 form hydrogen bonds with the 2'-phosphate group of the NADPH. These bonds are involved in the discrimination of NADPH from NADH); Rhodotorula mucilaginosa [Takeshita 2014]

Inhibitors (-):
- 4-mercuribenzoate (1 mM, complete inhibition); Rhodotorula mucilaginosa [Uzura 2009]
- 5,5'-dithiobis(2-nitrobenzoate) (1 mM, 15% inhibition); Rhodotorula mucilaginosa [Uzura 2009]
- Hg2+ (1 mM, complete inhibition); Rhodotorula mucilaginosa [Uzura 2009]

KM:
- 0.1 mM for 3-quinuclidinone (pH 7.0, 30°C, mutant enzyme N173A); Rhodotorula mucilaginosa [Takeshita 2014]
- 0.103 mM for 3-quinuclidinone (pH 7.0, 30°C, mutant enzyme Q178A); Rhodotorula mucilaginosa [Takeshita 2014]
- 0.168 mM for 3-quinuclidinone (pH 7.0, 30°C, mutant enzyme S168A); Rhodotorula mucilaginosa [Takeshita 2014]
- 0.19 mM for NADPH (pH 7.0, temperature not specified in the publication); Rhodotorula mucilaginosa [Uzura 2009]
- 0.308 mM for 3-quinuclidinone (pH 7.0, 30°C, mutant enzyme I167V); Rhodotorula mucilaginosa [Takeshita 2014]
- 0.44 mM for 3-quinuclidinone (pH 7.0, 30°C, wild-type enzyme); Rhodotorula mucilaginosa [Takeshita 2014]
- 145 mM for 3-quinuclidinone (pH 7.0, temperature not specified in the publication); Rhodotorula mucilaginosa [Uzura 2009]

kcat:
- 15.1 s-1 for 3-quinuclidinone (pH 7.0, 30°C, wild-type enzyme); Rhodotorula mucilaginosa [Takeshita 2014]
- 2.69 s-1 for 3-quinuclidinone (pH 7.0, 30°C, mutant enzyme I167V); Rhodotorula mucilaginosa [Takeshita 2014]
- 5.62 s-1 for 3-quinuclidinone (pH 7.0, 30°C, mutant enzyme N173A); Rhodotorula mucilaginosa [Takeshita 2014]
- 9.64 s-1 for 3-quinuclidinone (pH 7.0, 30°C, mutant enzyme S168A); Rhodotorula mucilaginosa [Takeshita 2014]
- 9.79 s-1 for 3-quinuclidinone (pH 7.0, 30°C, mutant enzyme Q178A); Rhodotorula mucilaginosa [Takeshita 2014]

Specific activity:
- 341 µmol/min/mg (pH 7.0, temperature not specified in the publication); Rhodotorula mucilaginosa [Uzura 2009]

Source tissue:
- apart from D-glucose and glycerol, various sugars and alcohols like maltose, sucrose, arabinose, mannitol, sorbitol are not utilized by strain WY1202 for growth; Nocardia sp. WY1202 [Wang 2013]

Variants:
- F212A (complete loss of activity); Rhodotorula mucilaginosa [Takeshita 2014]
- F212L (complete loss of activity); Rhodotorula mucilaginosa [Takeshita 2014]
- I167A (complete loss of activity); Rhodotorula mucilaginosa [Takeshita 2014]
- I167V (relative activity for 3-qinuclidinone is 24.5% compared to wild-type enzyme); Rhodotorula mucilaginosa [Takeshita 2014]
- K185A (complete loss of activity); Rhodotorula mucilaginosa [Takeshita 2014]
- N173A (relative activity for 3-qinuclidinone is 97.8% compared to wild-type enzyme); Rhodotorula mucilaginosa [Takeshita 2014]
- Q178A (relative activity for 3-qinuclidinone is 164.5% compared to wild-type enzyme); Rhodotorula mucilaginosa [Takeshita 2014]
- S166A (complete loss of activity); Rhodotorula mucilaginosa [Takeshita 2014]
- S168A (relative activity for 3-qinuclidinone is 115.7% compared to wild-type enzyme); Rhodotorula mucilaginosa [Takeshita 2014]
- Y181A (complete loss of activity); Rhodotorula mucilaginosa [Takeshita 2014]
- Y181F (complete loss of activity); Rhodotorula mucilaginosa [Takeshita 2014]

Subunits:
- 3 or 4 * 3 * 30000, SDS-PAGE; Rhodotorula mucilaginosa [Uzura 2009]
- tetramer; Rhodotorula mucilaginosa [Takeshita 2014]
- tetramer (crystallographic data); Rhodotorula mucilaginosa [Takeshita 2009]

Molecular weight:
- 30000 Da (3 or 4 * 3 * 30000, SDS-PAGE); Rhodotorula mucilaginosa [Uzura 2009]
- 93000 Da (gel filtration); Rhodotorula mucilaginosa [Uzura 2009]

pH optimum:
- 6.5-7.5; Rhodotorula mucilaginosa [Uzura 2009]
- 7 (assay at); Rhodotorula mucilaginosa [Takeshita 2014, Uzura 2009]
- 8; Nocardia sp. WY1202 [Wang 2013]

Temperature optimum:
- 30 °C; Nocardia sp. WY1202 [Wang 2013]
- 30 °C (assay at); Rhodotorula mucilaginosa [Takeshita 2014]
- 40 °C; Rhodotorula mucilaginosa [Uzura 2009]

Crystal structure:
- sitting-drop vapor-diffusion method with a reservoir solution containing 100 mM CHES (pH 10.0), 30% PEG8000, and 3% sucrose, at 5°C; Rhodotorula mucilaginosa [Takeshita 2014]
- sitting-drop vapour-diffusion method using PEG 8000 as the precipitant. The crystals belonged to space group P4(1)2(1)2, with unit-cell parameters a = b = 91.3, c = 265.4 A, and diffracted X-rays to 2.2 A resolution.The asymmetric unit contained four molecules of the protein and the solvent content was 48.4%; Rhodotorula mucilaginosa [Takeshita 2009]

Cloning:
- an expression vector, pWKLQ, which contains the full length 3-quinuclidinone reductase gene is constructed. Using Escherichia coli cells coexpressing the 3-quinuclidinone reductase and glucose dehydrogenase (cofactor regeneration enzyme) genes, 618 mM 3-quinuclidinone is almost stiochiometrically converted to (R)-3-quinuclidinol with an >99.9% enantiomeric excess within 21 h of reaction; Rhodotorula mucilaginosa [Uzura 2009]
- expressed in Escherichia coli; Rhodotorula mucilaginosa [Takeshita 2009]
- phylogenetic tree; Nocardia sp. WY1202 [Wang 2013]

Purification:
- Ni-affinity and ion-exchange column chromatography; Rhodotorula mucilaginosa [Takeshita 2009]

Application:
- pharmacology (stereospecific production of (R)-3-quinuclidinol, an important chiral building block for the synthesis of various pharmaceuticals); Rhodotorula mucilaginosa [Uzura 2009]
- synthesis (stereospecific production of (R)-3-quinuclidinol, an important chiral building block for the synthesis of various pharmaceuticals); Rhodotorula mucilaginosa [Uzura 2009]
- synthesis (the enzyme can be used for synthesis of optically pure 3-quinuclidinol. Optically pure 3-quinuclidinol is an important intermediate for the synthesis of various anticholinergic drugs. (R)-3-Quinuclidinol is used to synthesize muscarinic M1 or M3 receptor antagonists such as talsaclidine, revatropate, and solifenacin); Nocardia sp. WY1202 [Wang 2013]

Names used:
- RrQR; Rhodotorula mucilaginosa [Takeshita 2014]

References:
[Takeshita 2009] Takeshita, D.; Kataoka, M.; Miyakawa, T.; Miyazono, K.; Uzura, A.; Nagata, K.; Shimizu, S.; Tanokura, M. Crystallization and preliminary X-ray analysis of the NADPH-dependent 3-quinuclidinone reductase from Rhodotorula rubra (2009), Acta Crystallogr. Sect. F, 65, 645-647.
[Takeshita 2014] Takeshita, D.; Kataoka, M.; Miyakawa, T.; Miyazono, K.; Kumashiro, S.; Nagai, T.; Urano, N.; Uzura, A.; Nagata, K.; Shimizu, S.; Tanokura, M. Structural basis of stereospecific reduction by quinuclidinone reductase (2014), AMB Express, 4, 0000.
[Uzura 2009] Uzura, A.; Nomoto, F.; Sakoda, A.; Nishimoto, Y.; Kataoka, M.; Shimizu, S. Stereoselective synthesis of (R)-3-quinuclidinol through asymmetric reduction of 3-quinuclidinone with 3-quinuclidinone reductase of Rhodotorula rubra (2009), Appl. Microbiol. Biotechnol., 83, 617-626.
[Wang 2013] Wang, Y.; Li, J.; Wu, Q.; Zhu, D. Microbial stereospecific reduction of 3-quinuclidinone with newly isolated Nocardia sp. and Rhodococcus erythropolis (2013), J. Mol. Catal. B, 88, 14-19 .